Pak1: innate immunity interactions
Curated in InnateDB. Organism: Mus musculus.

- Akt2 interacts with Pak1 (physical association). coimmunoprecipitation, embryonic fibroblast cell line, PMID 17012749
- Esr1 physically interacts with Pak1 (physical interaction). anti bait coimmunoprecipitation, uterus, PMID 12374744
- Pak1 interacts with Rac1 (physical association). affinity chromatography technology, PMID 16368433; affinity chromatography technology, PMID 14580336; affinity chromatography technology, PMID 15673687; pull down, dendritic cell, bone marrow-derived dendritic cell, PMID 25972472
- Phosphorylation of Vim by Pak1 (phosphorylation; Pak1 as enzyme, Vim as enzyme target). protein kinase assay, PMID 11895474
- Phosphorylation of Raf1 by Pak1 (phosphorylation; Raf1 as enzyme target, Pak1 as enzyme). phosphatase assay, PMID 11274179
- Ppp2ca interacts with Pak1 (physical association). anti bait coimmunoprecipitation, brain, PMID 23063725